isonicotinyl-CoA + L-lysyl-[protein] = N(6)-isonicotinyl-L-lysyl-[protein] + CoA + H(+)
Rhea reaction RHEA:83539

Left side:
- isonicotinyl-CoA [isonicotinyl-CoA(4−)]: CHEBI:233145; formula C27H35N8O17P3S, charge -4; SMILES CC(C)(COP(=O)([O-])OP(=O)([O-])OC[C@H]1O[C@@H](n2cnc3c(N)ncnc32)[C@H](O)[C@@H]1OP(=O)([O-])[O-])[C@@H](O)C(=O)NCCC(=O)NCCSC(=O)c1ccncc1
- L-lysyl-[protein]: GENERIC:9752; reactive part L-lysine residue (CHEBI:29969)
Right side:
- N(6)-isonicotinyl-L-lysyl-[protein]: GENERIC:20155; reactive part N(6)-isonicotinyl-L-lysine residue (CHEBI:233146)
- CoA [coenzyme A(4−)]: CHEBI:57287; formula C21H32N7O16P3S, charge -4; SMILES CC(C)(COP(=O)([O-])OP(=O)([O-])OC[C@H]1O[C@@H](n2cnc3c(N)ncnc32)[C@H](O)[C@@H]1OP(=O)([O-])[O-])[C@@H](O)C(=O)NCCC(=O)NCCS
- H(+) [hydron]: CHEBI:15378; formula H, charge 1; SMILES [H+]
Reaction SMILES (left to right): CC(C)(COP(=O)([O-])OP(=O)([O-])OC[C@H]1O[C@@H](N2C=NC3=C2N=CN=C3N)[C@H](O)[C@@H]1OP(=O)([O-])[O-])[C@@H](O)C(=O)NCCC(=O)NCCSC(=O)C1=CC=NC=C1.*N[C@@H](CCCC[NH3+])C(*)=O>>*N[C@@H](CCCCNC(=O)C1=CC=NC=C1)C(*)=O.CC(C)(COP(=O)([O-])OP(=O)([O-])OC[C@H]1O[C@@H](N2C=NC3=C2N=CN=C3N)[C@H](O)[C@@H]1OP(=O)([O-])[O-])[C@@H](O)C(=O)NCCC(=O)NCCS.[H+]
Status: approved, chemically balanced.
Specific form of: an acyl-CoA + L-lysyl-[protein] = N(6)-acyl-L-lysyl-[protein] + CoA + H(+) (RHEA:53916)

Enzymes curated in Swiss-Prot (2 proteins, 2 organisms):
- Homo sapiens (Human): EP300, Histone acetyltransferase p300 (Q09472; physiological direction left-to-right; experimental; PMID:34545082)
- Mus musculus (Mouse): Ep300, Histone acetyltransferase p300 (B2RWS6; physiological direction left-to-right; by similarity)

Literature: PMID:34545082
